Causal activity model. Organism: Homo sapiens.

1. ubiquitin ligase complex scaffold activity, enabled by CUL5 [direct assay: PMID 38574733]
   part of: protein K11-linked ubiquitination (part of proteasome-mediated ubiquitin-dependent protein catabolic process) [PMID 38574733]
   directly positively regulates (+) step 2 (ASB11 ubiquitin-like ligase-substrate adaptor activity) [direct assay: PMID 38574733]

2. ubiquitin-like ligase-substrate adaptor activity, enabled by ASB11 [direct assay: PMID 38574733]
   input: DIRAS2 [PMID 38574733]
   part of: protein K11-linked ubiquitination (part of proteasome-mediated ubiquitin-dependent protein catabolic process) [PMID 38574733]
   provides input for step 3 (RNF7 ubiquitin protein ligase activity) [direct assay: PMID 38574733]

3. ubiquitin protein ligase activity, enabled by RNF7 [direct assay: PMID 38574733]
   input: DIRAS2 [PMID 38574733]
   part of: protein K11-linked ubiquitination (part of proteasome-mediated ubiquitin-dependent protein catabolic process) [PMID 38574733]
   directly negatively regulates (-) step 4 (DIRAS2 GTPase activity) [direct assay: PMID 38574733]

4. GTPase activity, enabled by DIRAS2 [direct assay: PMID 12194967]
   occurs in: plasma membrane [PMID 12194967]
   part of: signal transduction [GO_REF:0000002]

Gene products: ASB11, CUL5, DIRAS2, RNF7

Model: The CRL5(ASB11) complex mediates ubiquitination and degradation of DIRAS2 (Human).